Pentose phosphate pathway in Thermosipho africanus (strain TCF52B)

Class: Carbohydrate degradation

Sub-pathway: D-glyceraldehyde 3-phosphate and beta-D-fructose 6-phosphate from D-ribose 5-phosphate and D-xylulose 5-phosphate (non-oxidative stage)
Step 2 of 3: Transaldolase, gene tal (THA_1825), UniProt B7IE29, EC 2.2.1.2
  D-sedoheptulose 7-phosphate + D-glyceraldehyde 3-phosphate = D-erythrose 4-phosphate + beta-D-fructose 6-phosphate [RHEA:17053]
  Location: Cytoplasm
  Evidence for the pathway: by sequence model
